Uridine 5'-monophosphate synthase (gene UMPS, UniProt P31754, BMDBP01004, locus 1q31-q36)

Organism: Bos taurus
Type: enzyme
EC: 2.4.2.10, 4.1.1.23
General function: Nucleotide transport and metabolism
Specific function: Orotidine 5'-phosphate + diphosphate = orotate + 5-phospho-alpha-D-ribose 1-diphosphate

Pathways
Pyrimidine Metabolism (SMP0087247); UMP biosynthesis via de novo pathway; UMP from orotate: step 1/2.; UMP from orotate: step 2/2

Associated metabolites
Orotidylic acid; Orotic acid; Pyrophosphate; Phosphoribosyl pyrophosphate